hexylglutathione
Mus musculus, Comparative Toxicogenomics Database, MeSH C033550

Interactions in context:
- [hexylglutathione results in decreased activity of GGT1 protein] which results in decreased susceptibility to Glutathione (PMID 19419996)
